Pathway: isopentenyl diphosphate biosynthesis via DXP pathway
Organism: Pseudomonas putida (strain W619)

Class: Isoprenoid biosynthesis

Sub-pathway: isopentenyl diphosphate from 1-deoxy-D-xylulose 5-phosphate
Step 1 of 6: 1-deoxy-D-xylulose 5-phosphate reductoisomerase, gene dxr (PputW619_4076), UniProt B1JBQ4, EC 1.1.1.267
  1-deoxy-D-xylulose 5-phosphate + NADPH + H(+) => 2-C-methyl-D-erythritol 4-phosphate + NADP(+) [RHEA:13717]
  Cofactors: Mg(2+), Mn(2+)
  Evidence for the pathway: by sequence model
Step 2 of 6: 2-C-methyl-D-erythritol 4-phosphate cytidylyltransferase, gene ispD (PputW619_4061), UniProt B1JB36, EC 2.7.7.60
  2-C-methyl-D-erythritol 4-phosphate + CTP + H(+) = 4-CDP-2-C-methyl-D-erythritol + diphosphate [RHEA:13429]
  Function: Catalyzes the formation of 4-diphosphocytidyl-2-C-methyl-D-erythritol from CTP and 2-C-methyl-D-erythritol 4-phosphate (MEP).
  Evidence for the pathway: by sequence model
Step 3 of 6: 4-diphosphocytidyl-2-C-methyl-D-erythritol kinase, gene ispE (PputW619_4460), UniProt B1JEQ0, EC 2.7.1.148
  4-CDP-2-C-methyl-D-erythritol + ATP = 4-CDP-2-C-methyl-D-erythritol 2-phosphate + ADP + H(+) [RHEA:18437]
  Evidence for the pathway: by sequence model
Step 4 of 6: 2-C-methyl-D-erythritol 2,4-cyclodiphosphate synthase, gene ispF (PputW619_4057), UniProt B1JB32, EC 4.6.1.12
  4-CDP-2-C-methyl-D-erythritol 2-phosphate = 2-C-methyl-D-erythritol 2,4-cyclic diphosphate + CMP [RHEA:23864]
  Cofactors: a divalent metal cation
  Function: Involved in the biosynthesis of isopentenyl diphosphate (IPP) and dimethylallyl diphosphate (DMAPP), two major building blocks of isoprenoid compounds. Catalyzes the conversion of 4-diphosphocytidyl-2-C-methyl-D-erythritol 2-phosphate (CDP-ME2P) to 2-C-methyl-D-erythritol 2,4-cyclodiphosphate (ME-CPP) with a corresponding release of cytidine 5-monophosphate (CMP).
  Evidence for the pathway: by sequence model
Step 5 of 6: 4-hydroxy-3-methylbut-2-en-1-yl diphosphate synthase (flavodoxin), gene ispG (PputW619_4325), UniProt B1JDV8, EC 1.17.7.3
  (2E)-4-hydroxy-3-methylbut-2-enyl diphosphate + oxidized [flavodoxin] + H2O + 2 H(+) = 2-C-methyl-D-erythritol 2,4-cyclic diphosphate + reduced [flavodoxin] [RHEA:43604]
  Cofactors: [4Fe-4S] cluster
  Evidence for the pathway: by sequence model
Step 6 of 6: 4-hydroxy-3-methylbut-2-enyl diphosphate reductase, gene ispH (PputW619_4556), UniProt B1JF80, EC 1.17.7.4
  isopentenyl diphosphate + 2 oxidized [2Fe-2S]-[ferredoxin] + H2O = (2E)-4-hydroxy-3-methylbut-2-enyl diphosphate + 2 reduced [2Fe-2S]-[ferredoxin] + 2 H(+) [RHEA:24488]
  dimethylallyl diphosphate + 2 oxidized [2Fe-2S]-[ferredoxin] + H2O = (2E)-4-hydroxy-3-methylbut-2-enyl diphosphate + 2 reduced [2Fe-2S]-[ferredoxin] + 2 H(+) [RHEA:24825]
  Cofactors: [4Fe-4S] cluster
  Evidence for the pathway: by sequence model
